dTDP-4-keto-6-deoxyhexose reductase
KEGG ortholog K17625
Symbol: novS
EC: 1.1.1.-

Reactions catalysed
dTDP-4-oxo-5-C-methyl-L-rhamnose + NADH + H+ <=> dTDP-5-dimethyl-L-lyxose + NAD+ (R10459)

Pathways
Polyketide sugar unit biosynthesis (map00523)
Metabolic pathways (map01100)
Biosynthesis of secondary metabolites (map01110)
Biosynthesis of nucleotide sugars (map01250)

Modules
dTDP-beta-L-noviose biosynthesis (M00795)

References
Thuy TT et al. Functional characterizations of novWUS involved in novobiocin biosynthesis from Streptomyces spheroides. Arch Biochem Biophys 436:161-7 (2005) doi:10.1016/j.abb.2005.01.012
Steffensky M et al. Identification of the novobiocin biosynthetic gene cluster of Streptomyces spheroides NCIB 11891. Antimicrob Agents Chemother 44:1214-22 (2000) doi:10.1128/AAC.44.5.1214-1222.2000
